IL1RAPL1 (interleukin 1 receptor accessory protein-like 1)
Signalling relations curated in SPIKE. Organism: Homo sapiens.

Interacts with: CFTR (Y2H) [PMID 17145710]